Chlorodifluoromethane
KEGG compound C19361

Properties
Formula: CHClF2
Exact mass: 85.9735
Mol weight: 86.47

Cross-references
CAS: 75-45-6
PubChem: 124490033
ChEBI: 82417
